Organism: Homo sapiens
Source: DIANA-TarBase

Experimentally supported targets (86):
- ADGRV1 (adhesion G protein-coupled receptor V1)
- ARFGAP3 (ARF GTPase activating protein 3)
- ATP6V0A1 (ATPase H+ transporting V0 subunit a1)
- ATP6V1H (ATPase H+ transporting V1 subunit H)
- ATXN7L3B (ataxin 7 like 3B)
- CAT (catalase)
- CDC27 (cell division cycle 27)
- CDC42BPB (CDC42 binding protein kinase beta)
- CDH23 (cadherin related 23)
- CDR2 (cerebellar degeneration related protein 2)
- CERS2 (ceramide synthase 2)
- CLIP1 (CAP-Gly domain containing linker protein 1)
- CNOT12 (CCR4-NOT transcription complex subunit 12)
- COMMD1 (copper metabolism domain containing 1)
- CPEB3 (cytoplasmic polyadenylation element binding protein 3)
- CTDSP2 (CTD small phosphatase 2)
- DDB1 (damage specific DNA binding protein 1)
- EPG5 (ectopic P-granules 5 autophagy tethering factor)
- ESRRA (estrogen related receptor alpha)
- F11R (F11 receptor)
- FLNA (filamin A)
- FRS2 (fibroblast growth factor receptor substrate 2)
- FTSJ3 (FtsJ RNA 2'-O-methyltransferase 3)
- GBP3 (guanylate binding protein 3)
- GPR137C (G protein-coupled receptor 137C)
- GSK3B (glycogen synthase kinase 3 beta)
- IDS (iduronate 2-sulfatase)
- IGF1R (insulin like growth factor 1 receptor)
- INA (internexin neuronal intermediate filament protein alpha)
- JUN (Jun proto-oncogene, AP-1 transcription factor subunit)
- KBTBD2 (kelch repeat and BTB domain containing 2)
- KLF12 (KLF transcription factor 12)
- LOXL4 (lysyl oxidase like 4)
- MAGI1 (membrane associated guanylate kinase, WW and PDZ domain containing 1)
- MAPK14 (mitogen-activated protein kinase 14)
- MDK (midkine)
- MET (MET proto-oncogene, receptor tyrosine kinase)
- MIER1 (MIER1 transcriptional regulator)
- MROH1 (maestro heat like repeat family member 1)
- NPLOC4 (NPL4 homolog, ubiquitin recognition factor)
- NRP1 (neuropilin 1)
- NSMF (NMDA receptor synaptonuclear signaling and neuronal migration factor)
- ODF2 (outer dense fiber of sperm tails 2)
- PCMTD1 (protein-L-isoaspartate (D-aspartate) O-methyltransferase domain containing 1)
- PDIA3 (protein disulfide isomerase family A member 3)
- PLIN5 (perilipin 5)
- PNP (purine nucleoside phosphorylase)
- POLR2A (RNA polymerase II subunit A)
- PPAN-P2RY11 (PPAN-P2RY11 readthrough)
- PRSS1 (serine protease 1)
- RAB11FIP1 (RAB11 family interacting protein 1)
- RAB18 (RAB18, member RAS oncogene family)
- RAB24 (RAB24, member RAS oncogene family)
- RAB3C (RAB3C, member RAS oncogene family)
- RBMS2 (RNA binding motif single stranded interacting protein 2)
- RGS3 (regulator of G protein signaling 3)
- RHOB (ras homolog family member B)
- RNF135 (ring finger protein 135)
- RNF213 (ring finger protein 213)
- RPS12 (ribosomal protein S12)
- RRM1 (ribonucleotide reductase catalytic subunit M1)
- SBF1 (SET binding factor 1)
- SCYL1 (SCY1 like pseudokinase 1)
- SERPINA1 (serpin family A member 1)
- SH3BP2 (SH3 domain binding protein 2)
- SIX5 (SIX homeobox 5)
- SLC27A4 (solute carrier family 27 member 4)
- SLC4A2 (solute carrier family 4 member 2)
- SNW1 (SNW domain containing 1)
- SPIDR (scaffold protein involved in DNA repair)
- SPTBN1 (spectrin beta, non-erythrocytic 1)
- SPTY2D1 (SPT2 chromatin protein domain containing 1)
- STAT3 (signal transducer and activator of transcription 3)
- SUPT16H (SPT16 homolog, facilitates chromatin remodeling subunit)
- THOC2 (THO complex subunit 2)
- THOC6 (THO complex subunit 6)
- TMEM237 (transmembrane protein 237)
- TRIM23 (tripartite motif containing 23)
- TTC28 (tetratricopeptide repeat domain 28)
- UBE2L6 (ubiquitin conjugating enzyme E2 L6)
- USP22 (ubiquitin specific peptidase 22)
- VCP (valosin containing protein)
- VGF (VGF nerve growth factor inducible)
- WFS1 (wolframin ER transmembrane glycoprotein)
- WWC1 (WW and C2 domain containing 1)
- YAE1 (YAE1 maturation factor of ABCE1)

microRNA: hsa-miR-212-5p
